Pathway figure: Proposed model showing SO- and MA-dependent effects on the angiotensin II/AT1 signaling pathway and fibrogenic mediators in diabetic rat kidneys
Paper: The Ayurvedic Medicine Salacia oblonga Attenuates Diabetic Renal Fibrosis in Rats: Suppression of Angiotensin II/AT1 Signaling. Lan He, et al. Evid Based Complement Alternat Med. 2011;2011:807451. PMC3137643, F9
Candidate Homo sapiens genes, from OCR of the figure and alias matching: AGTR1, ATM, SLC33A1, PGR-AS1, AGTR2, COL6A1, COL6A2, COL6A3, COL6A5, COL6A6, COL7A1, COL8A1, COL8A2, COL9A1, COL9A2, COL9A3, COL10A1, COL11A1, COL11A2, COL12A1, COL13A1, COL14A1, COL15A1, COL16A1, COL17A1, COL18A1, COL19A1, COL20A1, COL21A1, COL22A1, COL23A1, COL24A1, COL25A1, COL26A1, COL27A1, COL28A1, COL1A1, COL1A2, COL4A1, COL4A2, COL4A3, COL4A4, COL4A5, COL4A6, COL5A1, COL5A2, COL5A3
